A KEGG ortholog group

Pathways
* Efferocytosis (map04148)
* AMPK signaling pathway (map04152)

Functional classification
* KEGG Orthology (KO) > Brite Hierarchies > Protein families: genetic information processing > Membrane trafficking
* KEGG Orthology (KO) > Brite Hierarchies > Protein families: signaling and cellular processes > Exosome
* KEGG Orthology (KO) > Brite Hierarchies > Protein families: signaling and cellular processes > GTP-binding proteins
* Membrane trafficking > Protein recycling > Rab GTPases and associated proteins > Rab GTPases
* Exosome > Exosomal proteins > Exosomal proteins of haemopoietic cells  (B-cell, T-cell, DC-cell, reticulocyte, and mast cell)
* Exosome > Exosomal proteins > Exosomal proteins of other body fluids (saliva and urine)
* Exosome > Exosomal proteins > Exosomal proteins of colorectal cancer cells
* GTP-binding proteins > Small (monomeric) G-proteins > Rab Family > Rab2/4/14 [OT]

Name of this ortholog: Ras-related protein Rab-14
KEGG ortholog K07881
Symbol: RAB14

Genes in model organisms
* Homo sapiens (human): RAB14
* Mus musculus (house mouse): Rab14
* Drosophila melanogaster (fruit fly): Rab14
* Caenorhabditis elegans (nematode): rab-14
* Rattus norvegicus (rat): Rab14
* Danio rerio (zebrafish): rab14, rab14l

References
* Kyei GB et al. Rab14 is critical for maintenance of Mycobacterium tuberculosis phagosome maturation arrest. EMBO J 25:5250-9 (2006) doi:10.1038/sj.emboj.7601407
* Linford A et al. Rab14 and its exchange factor FAM116 link endocytic recycling and adherens junction stability in migrating cells. Dev Cell 22:952-66 (2012) doi:10.1016/j.devcel.2012.04.010
